Organism: Nitrobacter winogradskyi (strain ATCC 25391 / DSM 10237 / CIP 104748 / NCIMB 11846 / Nb-255)

Member: Thymidylate synthase, gene thyA (Nwi_2351), UniProt Q3SQ36, EC 2.1.1.45
  dUMP + (6R)-5,10-methylene-5,6,7,8-tetrahydrofolate = 7,8-dihydrofolate + dTMP [RHEA:12104]
  Location: Cytoplasm
  Evidence for the pathway: by sequence model

Pathway: dTTP biosynthesis (pyrimidine metabolism) in Nitrobacter winogradskyi (strain ATCC 25391 / DSM 10237 / CIP 104748 / NCIMB 11846 / Nb-255).
